# (Gal)4 (GlcNAc)4 (LFuc)1 (Man)3
KEGG glycan G01089

Properties:
- Mass: 2111.9
- Composition: (Gal)4 (GlcNAc)4 (LFuc)1 (Man)3
